Organism: Homo sapiens
Source: CORUM
Cell line: HEK293 cells
Purification: anti tag coimmunoprecipitation
Reference: PMID 19557001

Subunits (4):
- CUL4A (cullin 4A): Cullin-4A
- DDB1 (damage specific DNA binding protein 1): DNA damage-binding protein 1
- BTRC (beta-transducin repeat containing E3 ubiquitin protein ligase): F-box/WD repeat-containing protein 1A
- DDIT4 (DNA damage inducible transcript 4): DNA damage-inducible transcript 4 protein

Complex: Ubiquitin E3 ligase (DDIT4, DDB1, BTRC, CUL4A)
The CUL4A–DDB1–ROC1–b-TRCP ubiquitin ligase complex acts to regulate mTOR signalling by modulating the stability of REDD1. REDD1 is a recently described component of the stress response. REDD1 was first identified as a gene induced by hypoxia and DNA damage.
Functions: response to hypoxia; protein phosphorylation; ubiquitin-dependent protein catabolic process; regulation of TOR signaling
Disease: Decreased REDD1 mRNA expression hasbeen observed in primary breast tumours.
